oxamate amidohydrolase
KEGG ortholog K22602
Symbol: hpxW
EC: 3.5.1.126

Reactions catalysed:
- Oxamate + H2O <=> Oxalate + Ammonia (R11617)

Pathways:
- Purine metabolism (map00230)
- Metabolic pathways (map01100)
- Microbial metabolism in diverse environments (map01120)

Functional classification:
- KEGG Orthology (KO) > Brite Hierarchies > Protein families: metabolism > Peptidases and inhibitors
- Enzymes > 3. Hydrolases > 3.5  Acting on carbon-nitrogen bonds, other than peptide bonds > 3.5.1  In linear amides > 3.5.1.126  oxamate amidohydrolase
- Peptidases and inhibitors > Threonine peptidases > Family T3: gamma-glutamyltransferase family

Cross-references:
- COG: COG0405

References:
- Pope SD et al. Purine utilization by Klebsiella oxytoca M5al: genes for ring-oxidizing and -opening enzymes. J Bacteriol 191:1006-17 (2009) doi:10.1128/JB.01281-08
- Hicks KA and Ealick SE. Biochemical and structural characterization of Klebsiella pneumoniae oxamate amidohydrolase in the uric acid degradation pathway. Acta Crystallogr D Struct Biol 72:808-16 (2016) doi:10.1107/S2059798316007099
